Organism: Homo sapiens
EC: 2.4.1.41
Location: Golgi apparatus membrane; Single-pass type II membrane protein
General function: Involved in polypeptide N-acetylgalactosaminyltransfera
Specific function: Glycopeptide transferase involved in O-linked oligosaccharide biosynthesis, which catalyzes the transfer of an N-acetyl-D-galactosamine residue to an already glycosylated peptide. In contrast to other proteins of the family, it does not act as a peptide transferase that transfers GalNAc onto serine or threonine residue on the protein receptor, but instead requires the prior addition of a GalNAc on a peptide before adding additional GalNAc moieties. Some peptide transferase activity is however not excluded, considering that its appropriate peptide substrate may remain unidentified
Domains: Glycos_transf_2 (PF00535), Ricin_B_lectin (PF00652)

Associated metabolites:
Calcium; Manganese; Uridine 5'-diphosphate; Uridine diphosphate-N-acetylgalactosamine; Lactosamine

References:
PMID 15489334, PMID 16303743, PMID 10544240

Protein: N-acetylgalactosaminyltransferase 7 (gene GALNT7, UniProt Q86SF2, HMDBP01003, locus 4q31.1); also called GalNAc-T7, Polypeptide GalNAc transferase 7, Protein-UDP acetylgalactosaminyltransferase 7, UDP-GalNAc:polypeptide N-acetylgalactosaminyltransferase 7, pp-GaNTase 7